Kai-Xin-San
Rattus norvegicus, Comparative Toxicogenomics Database, MeSH C000605449

Interactions in context:
- Kai-Xin-San inhibits the reaction [amyloid beta-protein (1-42) results in increased expression of CDK5 protein] (PMID 36474082)
- Kai-Xin-San inhibits the reaction [amyloid beta-protein (1-42) results in increased phosphorylation of GSK3B protein] (PMID 36474082)
- Kai-Xin-San inhibits the reaction [amyloid beta-protein (1-42) results in increased phosphorylation of MAPT protein] (PMID 36474082)
- Kai-Xin-San inhibits the reaction [amyloid beta-protein (1-42) results in decreased expression of PPP1CA protein] (PMID 36474082)
- Kai-Xin-San inhibits the reaction [amyloid beta-protein (1-42) results in decreased expression of PPP2CA protein] (PMID 36474082)

Effects on cell and tissue processes:
- Kai-Xin-San inhibits the reaction [amyloid beta-protein (1-42) affects memory], in Hippocampus (PMID 36474082)
